Inositol phosphate metabolism in Candidatus Midichloria mitochondrii
Subsystem of Lesiczka2024 - Genome-scale Metabolic Model Midichloria mitochondrii (BioModels MODEL2404170001), a genome-scale metabolic model of Candidatus Midichloria mitochondrii. It holds 3 reactions and 3 genes.
The model assigns no subsystems; reactions are grouped by the KEGG pathway of their KEGG reaction, so a group may be only a fragment of its pathway.

1. Myo-inositol 1-phosphatase, EC 3.1.3.25
   H2O + 1D-myo-Inositol 1-phosphate => Myo-Inositol + Phosphate  (cytosol)
   Genes: Ir9_Mm_00677

2. Myo-Inositol:oxygen oxidoreductase, EC 1.13.99.1
   Myo-Inositol + O2 <=> D-Glucuronate + H2O + H+  (cytosol)

3. Triose-phosphate isomerase, EC 5.3.1.1
   Dihydroxyacetone phosphate <=> Glyceraldehyde 3-phosphate  (cytosol)
   Genes: Ir9_Mm_00996 or Ir9_Mm_01292